Pathway: NOTCH Signaling
Organism: Homo sapiens
SIGNOR pathway: SIGNOR-NOTCH

Notch signaling is a highly conserved system of intracellular comunication, which is highly conserved in evolution, It plays a key role in embryonic development, stem cell differentiation, apoptosis and cell migration.

Causal relations, from stimulus to outcome:
- NOTCH1 (Neurogenic locus notch homolog protein 1) is a component of RBPJ/NOTCH (complex) [nuclear factor].
  Evidence (PMID 7566092; Homo sapiens): Here we show that activated forms of mNotch associate with the human analogue of Su(H), KBF2/RBP-Jk and act as transcriptional activators through the KBF2-binding sites of the HES-1 promoter.
- DLL1 (Delta-like protein 1) [extracellular] up-regulates the activity of NOTCH1 by binding.
  Evidence (PMID 16140393; Homo sapiens, B-lymphocyte): Notch signaling is a highly conserved pathway involved in cell fate choice during development with Delta and Jagged constituting the two evolutionary conserved families of Notch ligands. These ligands are transmembrane proteins with conserved biochemical structure that share their receptors and signal through a common mechanism. Upon ligand binding Notch receptors are proteoliticaly cleaved, the intracellular domain of Notch (NICD) is released and translocated to the nucleus, where it activates target genes. In mammals, four receptors and five ligands have been described. Delta-1, Delta-3 and Delta-4 are homologues to Drosophila Delta and Jagged-1 and Jagged-2 to Drosophila Serrate.
- VEGFA (Vascular endothelial growth factor A, long form) [extracellular] up-regulates Angiogenesis (phenotype) (indirect).
  Evidence (PMID 17326328): More than a dozen different proteins have been identified as angiogenic activators, including vascular endothelial growth factor (VEGF), basic fibroblast growth factor (bFGF), angiogenin, transforming growth factor (TGF)-α, TGF-β, tumor necrosis factor (TNF)-α, platelet-derived endothelial growth factor, granulocyte colony-stimulating factor, placental growth factor, interleukin-8, hepatocyte growth factor, and epidermal growth factor
- ADAM17 (Disintegrin and metalloproteinase domain-containing protein 17) [receptor] up-regulates the activity of NOTCH1 by cleavage.
  Evidence (PMID 10882063; Homo sapiens): ... here we show that an additional processing event occurs in the extracellular part of the receptor, preceding cleavage by the gamma-secretase-like activity. Purification of the activity accounting for this cleavage in vitro shows that it is due to tace (tnfalpha-converting enzyme), a member of the adam (a disintegrin and metalloprotease domain) family of metalloproteases.
- DLK1 (Protein delta homolog 1) [receptor] down-regulates the activity of NOTCH1 by binding.
  Evidence (PMID 21419176; Mus musculus, MEF cell): Moreover, the interaction of DLK1 with NOTCH1 caused an inhibition of basal NOTCH signaling in preadipocytes and mesenchymal multipotent cells. In this work, we demonstrate, for the first time, that DLK2 interacts with itself, with DLK1, and with the same NOTCH1 receptor region as DLK1 does. We demonstrate also that the interaction of DLK2 with NOTCH1 similarly results in an inhibition of NOTCH signaling in preadipocytes and Mouse Embryo fibloblasts.
- JAG2 (Protein jagged-2) [receptor] up-regulates JAG1 [receptor] (indirect).
  Evidence (PMID 9315665; Mus musculus, C2C12 cell, myoblast): Immunohistochemistry revealed coexpression of jagged2 and notch1 within thymus and other fetal murine tissues, consistent with interaction of the two proteins in vivo. Coculture of fibroblasts expressing human jagged2 with murine c2c12 myoblasts inhibited myogenic differentiation, accompanied by increased notch1 and the appearance of a novel 115-kda notch1 fragment. Exposure of c2c12 cells to jagged2 led to increased amounts of notch mrna as well as mrnas for a second notch receptor, notch3, and a second notch ligand, jagged1. Constitutively active forms of notchl in c2c12 cells also induced increased levels of the same set of mrnas, suggesting positive feedback control of these genes initiated by binding of jagged2 to notch1.
- JAG2 [receptor] up-regulates NOTCH1 by binding.
  Evidence (PMID 9315665; Mus musculus, C2C12 cell, myoblast): Immunohistochemistry revealed coexpression of jagged2 and notch1 within thymus and other fetal murine tissues, consistent with interaction of the two proteins in vivo. Coculture of fibroblasts expressing human jagged2 with murine c2c12 myoblasts inhibited myogenic differentiation, accompanied by increased notch1 and the appearance of a novel 115-kda notch1 fragment. Exposure of c2c12 cells to jagged2 led to increased amounts of notch mrna as well as mrnas for a second notch receptor, notch3, and a second notch ligand, jagged1. Constitutively active forms of notchl in c2c12 cells also induced increased levels of the same set of mrnas, suggesting positive feedback control of these genes initiated by binding of jagged2 to notch1.
- gamma-secretase (complex: PSEN1, NCSTN, APH1A, PSENEN) [receptor] up-regulates the activity of NOTCH1 by cleavage.
  Evidence (PMID 25610395; Homo sapiens): The membrane-bound Notch segment that results from this cleavage, known as Notch Intracellular Truncation domain (NEXT), is a γ-secretase substrate. γ-Secretase performs the subsequent cleavage at S3, releasing Notch intracellular domain (NICD) from the membrane and allowing for signal transduction through binding with the CBL-1, Su(H), Lag-1 family of DNA binding proteins.
- KDM5A (Lysine-specific demethylase 5A) down-regulates RBPJ/NOTCH (complex) [nuclear factor] by binding.
  Evidence (PMID 20231316; Drosophila melanogaster, T-lymphocyte): In this study, we show that the histone demethylase kdm5a associated with rbp-j protein and is essential for notch/rbp-j target gene silencing in vitro.
- MIB1 (E3 ubiquitin-protein ligase MIB1) up-regulates the activity of DLL1 [extracellular] by ubiquitination.
  Evidence (PMID 16140393; Homo sapiens): Mib physically interacts with Delta and promotes its ubiquitination and internalization [66], which have been shown to up-regulate Notch activity.
- MIB1 up-regulates the activity of DLL4 [receptor] by ubiquitination.
  Evidence (PMID 16140393; Homo sapiens): Mib physically interacts with Delta and promotes its ubiquitination and internalization [66], which have been shown to up-regulate Notch activity.
- MIB1 up-regulates the activity of JAG1 [receptor] by ubiquitination.
  Evidence (PMID 12530964; Homo sapiens, neuron): Mib1 is essential for the generation of functional notch ligands and regulates the classical notch ligands dll1, dll4, jag1, and jag2 in vertebrates mib1 is an essential e3 ubiquitin ligase for jag1 in the developing cerebellum.
  Evidence (PMID 18043734; Homo sapiens, skin): Mib1 is essential for the generation of functional notch ligands and regulates the classical notch ligands dll1, dll4, jag1, and jag2 in vertebrates mib1 is an essential e3 ubiquitin ligase for jag1 in the developing cerebellum.
- MIB1 up-regulates the activity of DLL3 [receptor] by ubiquitination.
  Evidence (PMID 16140393; Homo sapiens): Mib physically interacts with Delta and promotes its ubiquitination and internalization [66], which have been shown to up-regulate Notch activity.
- YY1 (Transcriptional repressor protein YY1) [nuclear factor] down-regulates the activity of NOTCH1 by binding.
  Evidence (PMID 12913000; Homo sapiens, K-562 cell): Taken together, these results indicate that transcription factor YY1 may modulate Notch signaling via association with the high molecular weight Notch complex [..] both YY1 and N1IC were present in a large complex of the nucleus to suppress the luciferase reporter activity transactivated by Notch signaling.
- JAG1 (Protein jagged-1) [receptor] up-regulates the activity of NOTCH1 by binding.
  Evidence (PMID 18660822; Drosophila melanogaster; Binding Ca-dependent): We identify functional fragments of human notch-1 (n-1) and jagged-1 (j-1) which interact in a calcium-dependent manner.
- DLL4 (Delta-like protein 4) [receptor] up-regulates the activity of NOTCH1 by binding.
  Evidence (PMID 10837024; Homo sapiens, hematopoietic cell): Expression analysis of known notch ligands suggests that dll4 is the only ligand that exhibits spatial and temporal expression consistent with the activation of notch1 and notch4 during vascular development. The identification of dll4 reveals a candidate ligand for notch receptors involved in blood vessel biology
  Evidence (PMID 16140393; Homo sapiens, B-lymphocyte): Notch signaling is a highly conserved pathway involved in cell fate choice during development with Delta and Jagged constituting the two evolutionary conserved families of Notch ligands. These ligands are transmembrane proteins with conserved biochemical structure that share their receptors and signal through a common mechanism. Upon ligand binding Notch receptors are proteoliticaly cleaved, the intracellular domain of Notch (NICD) is released and translocated to the nucleus, where it activates target genes. In mammals, four receptors and five ligands have been described. Delta-1, Delta-3 and Delta-4 are homologues to Drosophila Delta and Jagged-1 and Jagged-2 to Drosophila Serrate.
  Evidence (PMID 11739188; Homo sapiens, hematopoietic cell): Expression analysis of known notch ligands suggests that dll4 is the only ligand that exhibits spatial and temporal expression consistent with the activation of notch1 and notch4 during vascular development. The identification of dll4 reveals a candidate ligand for notch receptors involved in blood vessel biology
- DLL3 (Delta-like protein 3) [receptor] up-regulates the activity of NOTCH1 by binding.
  Evidence (PMID 16140393; Homo sapiens, B-lymphocyte): Notch signaling is a highly conserved pathway involved in cell fate choice during development with Delta and Jagged constituting the two evolutionary conserved families of Notch ligands. These ligands are transmembrane proteins with conserved biochemical structure that share their receptors and signal through a common mechanism. Upon ligand binding Notch receptors are proteoliticaly cleaved, the intracellular domain of Notch (NICD) is released and translocated to the nucleus, where it activates target genes. In mammals, four receptors and five ligands have been described. Delta-1, Delta-3 and Delta-4 are homologues to Drosophila Delta and Jagged-1 and Jagged-2 to Drosophila Serrate.
- NOTCH1 increases the expression of NOTCH1 by transcriptional regulation (indirect).
  Evidence (PMID 16990763; Homo sapiens, T-lymphocyte): Other notch target genes identi?ed In the thymoma cell line were dtx1 (gene for deltex1), i?-202, i?-204, i?-D3, adam19 (meltrinb).24 a number of other genes have been reported as being notch targets, including notch1 itself,28 nrarp in xenopus embryos,29 bcl2 in thymoma cells,30 ccnd1 (gene for cyclin d1) in a kidney cell line,31 dkn1a (gene for cyclindependent kinase inhibitor 1a (p21, cip1)) in keratinocytes32 and tcf3 (gene for e2a).
- NOTCH1 up-regulates the activity of HIF1A [nuclear factor] by relocalization.
  Evidence (PMID 16256737; Homo sapiens, neuron): The notch intracellular domain interacts with hif-1alpha and hif-1alpha is recruited to notch-responsive promoters upon notch activation under hypoxic conditions.
- NOTCH1 increases the expression of NFKB1 [nuclear factor] by transcriptional regulation (indirect).
  Evidence (PMID 11591772; Homo sapiens, B-lymphocyte): Nf-kappab activity is regulated by notch-1 via transcriptional control of nf-kappab.
- NOTCH1 up-regulates Differentiation (phenotype) (indirect).
  Evidence (PMID 18342499; Homo sapiens): Genetic ablation or activation of the pathway reveals that Notch signalling promotes differentiation of the hair follicle, sebaceous gland and interfollicular epidermal lineages
- NOTCH1 increases the expression of HES1 [nuclear factor] by transcriptional regulation (indirect).
  Evidence (PMID 19165418; Homo sapiens): Several lines of evidence have suggested that these genes are indeed direct notch target genes: a) the promoters of hes1, hes5 and hes7 as well as hey1, hey2 and heyl subfamily of hes, related with yrpw motif) can be activated by a constitutive active form of notch1.
- RBPJ/NOTCH (complex: NOTCH1, RBPJ, NOTCH) [nuclear factor] up-regulates Quiescence (phenotype) (indirect).
  Evidence (PMID 22045613; Mus musculus, satellite cell): Notch signaling is active in quiescent SCs. SC-specific deletion of recombining binding protein-J (RBP-J), a nuclear factor required for Notch signaling, resulted in the depletion of the SC pool and muscles that lacked any ability to regenerate in response to injury.
- RBPJ/NOTCH (complex) [nuclear factor] increases the expression of HES1 [nuclear factor] by transcriptional regulation.
  Evidence (PMID 7566092; Homo sapiens): Here we show that activated forms of mNotch associate with the human analogue of Su(H), KBF2/RBP-J kappa (refs 8,9) and act as transcriptional activators through the KBF2-binding sites of the HES-1 promoter.
- RBPJ/NOTCH (complex) [nuclear factor] increases the expression of HIF1A [nuclear factor] by transcriptional regulation.
  Evidence (PMID 19808903; Homo sapiens, HeLa cell): We report a Notch signal-induced pathway that leads to transcriptional activation of HIF1-alpha gene.
- RBPJ/NOTCH (complex) [nuclear factor] represses the expression of MYOD1 [nuclear factor] by transcriptional regulation.
  Evidence (PMID 10066785; Homo sapiens, C2C12 cell): Delta-induced Notch signaling mediated by RBP-J inhibits MyoD expression and myogenesis
- RBPJ/NOTCH (complex) [nuclear factor] increases the expression of HEY1 [nuclear factor] by transcriptional regulation.
  Evidence (PMID 21193018; Homo sapiens, breast cancer cell): Activated NICD-RBP-Jk complex displaces co-repressors and recruits coactivator (co-A) mediating the transcription of target genes such as Hes-1 (hairy enhancer of split), cyclin D, Hey-1 (hairy/enhancer-of-split related with YRPW motif) and others [1213].
- RBPJ/NOTCH (complex) [nuclear factor] increases the expression of NRARP by transcriptional regulation.
  Evidence (PMID 11783997; Homo sapiens, myoblast, T-lymphocyte): These observations demonstrate that the nrarp gene is an evolutionarily conserved transcriptional target of the notch signaling pathway.
- NRARP (Notch-regulated ankyrin repeat-containing protein) down-regulates RBPJ/NOTCH (complex) [nuclear factor] by binding.
  Evidence (PMID 11485984; Xenopus laevis): Overexpression of nrarp in embryos blocks notch signaling and inhibits the activation of notch target genes by icd. We show that nrarp forms a ternary complex with the icd of xnotch1 and the csl protein xsu(h) and that in embryos nrarp promotes the loss of icd.
- MYOD1 (Myoblast determination protein 1) [nuclear factor] up-regulates Differentiation (phenotype) (indirect).
  Evidence (PMID 16275751; Homo sapiens, skeletal muscle): Together, these results support the notion that Myf5 functions toward myoblast proliferation, whereas MyoD prepares myoblasts for efficient differentiation.
- HES1 (Transcription factor HES-1) [nuclear factor] down-regulates the activity of RBPJ/NOTCH (complex) [nuclear factor] by binding.
  Evidence (PMID 16682003; Mus musculus, heart): Here we show that hrt2 and hes1 interact with rbp-jkappa to negatively regulate notch-dependent activation of hrt and hes expression.
- HES1 [nuclear factor] represses the expression of MYOD1 [nuclear factor] by transcriptional regulation (indirect).
  Evidence (PMID 10066785; Mus musculus, C2C12 cell, muscle): Notch signaling up-regulated hes1 mrna expression within 1 h and subsequently reduced expression of myod mrna.
- HES1 [nuclear factor] represses the expression of DTX1 by transcriptional regulation (indirect).
  Evidence (PMID 20208568; Homo sapiens, osteosarcoma cell): The notch target gene hes1 causes transcriptional inhibition of deltex1 by directly binding to the promoter of deltex1.
- HIF1A (Hypoxia-inducible factor 1-alpha) [nuclear factor] up-regulates the quantity of VEGFA [extracellular] by transcriptional regulation.
  Evidence (PMID 8387214; Homo sapiens): Transcription of the human erythropoietin (EPO) gene is activated in Hep3B cells exposed to hypoxia. Hypoxia-inducible factor 1 (HIF-1) is a nuclear factor whose DNA binding activity is induced by hypoxia in Hep3B cells, and HIF-1 binds at a site in the EPO gene enhancer that is required for hypoxic activation of transcription.
- DTX1 (E3 ubiquitin-protein ligase DTX1) up-regulates the activity of NOTCH1 by ubiquitination.
  Evidence (PMID 11226752; Mus musculus, C2C12 cell): Murine homologs of deltex define a novel gene family involved in vertebrate Notch signaling and neurogenesis
  Evidence (PMID 22162134; Drosophila melanogaster): The expression of dx, which physically interacts with notch, favors a mono-ubiquitinated state of the receptor, which leads to a ligand-independent intracellular activation of notch
  Evidence (PMID 11153911; Homo sapiens): The human Deltex (DTX1) gene encodes a cytoplasmic protein that functions as a positive regulator of the Notch signaling pathway.

Genes: ADAM17, APH1A, DLK1, DLL1, DLL3, DLL4, DTX1, HES1, HEY1, HIF1A, JAG1, JAG2, KDM5A, MIB1, MYOD1, NCSTN, NFKB1, NOTCH1, NOTCH2, NOTCH3, NOTCH4, NRARP, PSEN1, PSENEN, RBPJ, VEGFA, YY1